Reactions with no subsystem in Sungouiella intermedia (part 9 of 12)
Subsystem of sintGEM, a genome-scale metabolic model of Sungouiella intermedia. It holds 1939 reactions and 441 genes.

- 1-acylglycerophosphocholine (16:0) [endoplasmic reticulum membrane] ⇌ 1-acylglycerophosphocholine (16:0) [lipid particle]. 1-acylglycerophosphocholine (16:0) transport, ER membrane-lipid particle, no gene assigned.
- 1-acylglycerophosphocholine (16:1) [endoplasmic reticulum membrane] ⇌ 1-acylglycerophosphocholine (16:1) [lipid particle]. 1-acylglycerophosphocholine (16:1) transport, ER membrane-lipid particle, no gene assigned.
- 1-acylglycerophosphocholine (18:0) [endoplasmic reticulum membrane] ⇌ 1-acylglycerophosphocholine (18:0) [lipid particle]. 1-acylglycerophosphocholine (18:0) transport, ER membrane-lipid particle, no gene assigned.
- 1-acylglycerophosphocholine (18:1) [endoplasmic reticulum membrane] ⇌ 1-acylglycerophosphocholine (18:1) [lipid particle]. 1-acylglycerophosphocholine (18:1) transport, ER membrane-lipid particle, no gene assigned.
- 1-acylglycerophosphoethanolamine (16:0) [endoplasmic reticulum membrane] ⇌ 1-acylglycerophosphoethanolamine (16:0) [lipid particle]. 1-acylglycerophosphoethanolamine (16:0) transport, ER membrane-lipid particle, no gene assigned.
- 1-acylglycerophosphoethanolamine (16:1) [endoplasmic reticulum membrane] ⇌ 1-acylglycerophosphoethanolamine (16:1) [lipid particle]. 1-acylglycerophosphoethanolamine (16:1) transport, ER membrane-lipid particle, no gene assigned.
- 1-acylglycerophosphoethanolamine (18:0) [endoplasmic reticulum membrane] ⇌ 1-acylglycerophosphoethanolamine (18:0) [lipid particle]. 1-acylglycerophosphoethanolamine (18:0) transport, ER membrane-lipid particle, no gene assigned.
- 1-acylglycerophosphoethanolamine (18:1) [endoplasmic reticulum membrane] ⇌ 1-acylglycerophosphoethanolamine (18:1) [lipid particle]. 1-acylglycerophosphoethanolamine (18:1) transport, ER membrane-lipid particle, no gene assigned.
- phosphatidate (1-16:0, 2-18:1) [lipid particle] ⇌ phosphatidate (1-16:0, 2-18:1) [endoplasmic reticulum membrane]. phosphatidate (1-16:0, 2-18:1) transport, lipid particle-ER membrane, no gene assigned.
- phosphatidate (1-16:0, 2-18:1) [endoplasmic reticulum membrane] ⇌ phosphatidate (1-16:0, 2-18:1) [mitochondrial membrane]. phosphatidate (1-16:0, 2-18:1) transport, ER membrane-mitochondrial membrane, no gene assigned.
- phosphatidate (1-16:0, 2-18:1) [endoplasmic reticulum membrane] ⇌ phosphatidate (1-16:0, 2-18:1) [Golgi membrane]. phosphatidate (1-16:0, 2-18:1) transport, ER membrane-Golgi membrane, no gene assigned.
- phosphatidate (1-16:0, 2-18:1) + ATP ⇌ ADP + 1,2-diacylglycerol 3-diphosphate (1-16:0, 2-18:1) in the Golgi membrane. PA kinase (1-16:0, 2-18:1), Golgi membrane, no gene assigned.
- phosphatidate (1-16:0, 2-18:1) [endoplasmic reticulum membrane] ⇌ phosphatidate (1-16:0, 2-18:1) [vacuolar membrane]. phosphatidate (1-16:0, 2-18:1) transport, ER membrane-vacuolar membrane, no gene assigned.
- phosphatidate (1-16:0, 2-18:1) + ATP ⇌ ADP + 1,2-diacylglycerol 3-diphosphate (1-16:0, 2-18:1) in the vacuolar membrane. PA kinase (1-16:0, 2-18:1), vacuolar membrane, no gene assigned.
- phosphatidate (1-16:0, 2-18:1) [cell envelope] ⇌ phosphatidate (1-16:0, 2-18:1) [endoplasmic reticulum membrane]. phosphatidate (1-16:0, 2-18:1) transport, cell envelope-ER membrane, no gene assigned.
- phosphatidate (1-16:0, 2-18:1) [endoplasmic reticulum membrane] → 0.67494 phosphatidate backbone [endoplasmic reticulum membrane] + 0.256429 C16:0 chain [cytoplasm] + 0.282467 C18:1 chain [cytoplasm]. phosphatidate (1-16:0, 2-18:1) [endoplasmic reticulum membrane] SLIME rxn, no gene assigned. NOTES: pseudo-reaction part of the SLIMEr formalism (PR #112); units in mg/gDWh
- phosphatidate (1-16:1, 2-18:1) [lipid particle] ⇌ phosphatidate (1-16:1, 2-18:1) [endoplasmic reticulum membrane]. phosphatidate (1-16:1, 2-18:1) transport, lipid particle-ER membrane, no gene assigned.
- phosphatidate (1-16:1, 2-18:1) [endoplasmic reticulum membrane] ⇌ phosphatidate (1-16:1, 2-18:1) [mitochondrial membrane]. phosphatidate (1-16:1, 2-18:1) transport, ER membrane-mitochondrial membrane, no gene assigned.
- phosphatidate (1-16:1, 2-18:1) [endoplasmic reticulum membrane] ⇌ phosphatidate (1-16:1, 2-18:1) [Golgi membrane]. phosphatidate (1-16:1, 2-18:1) transport, ER membrane-Golgi membrane, no gene assigned.
- phosphatidate (1-16:1, 2-18:1) + ATP ⇌ ADP + 1,2-diacylglycerol 3-diphosphate (1-16:1, 2-18:1) in the Golgi membrane. PA kinase (1-16:1, 2-18:1), Golgi membrane, no gene assigned.
- phosphatidate (1-16:1, 2-18:1) [endoplasmic reticulum membrane] ⇌ phosphatidate (1-16:1, 2-18:1) [vacuolar membrane]. phosphatidate (1-16:1, 2-18:1) transport, ER membrane-vacuolar membrane, no gene assigned.
- phosphatidate (1-16:1, 2-18:1) + ATP ⇌ ADP + 1,2-diacylglycerol 3-diphosphate (1-16:1, 2-18:1) in the vacuolar membrane. PA kinase (1-16:1, 2-18:1), vacuolar membrane, no gene assigned.
- phosphatidate (1-16:1, 2-18:1) [cell envelope] ⇌ phosphatidate (1-16:1, 2-18:1) [endoplasmic reticulum membrane]. phosphatidate (1-16:1, 2-18:1) transport, cell envelope-ER membrane, no gene assigned.
- phosphatidate (1-16:1, 2-18:1) [endoplasmic reticulum membrane] → 0.672924 phosphatidate backbone [endoplasmic reticulum membrane] + 0.254413 C16:1 chain [cytoplasm] + 0.282467 C18:1 chain [cytoplasm]. phosphatidate (1-16:1, 2-18:1) [endoplasmic reticulum membrane] SLIME rxn, no gene assigned. NOTES: pseudo-reaction part of the SLIMEr formalism (PR #112); units in mg/gDWh
- phosphatidate (1-18:0, 2-18:1) [lipid particle] ⇌ phosphatidate (1-18:0, 2-18:1) [endoplasmic reticulum membrane]. phosphatidate (1-18:0, 2-18:1) transport, lipid particle-ER membrane, no gene assigned.
- phosphatidate (1-18:0, 2-18:1) [endoplasmic reticulum membrane] ⇌ phosphatidate (1-18:0, 2-18:1) [Golgi membrane]. phosphatidate (1-18:0, 2-18:1) transport, ER membrane-Golgi membrane, no gene assigned.
- phosphatidate (1-18:0, 2-18:1) + ATP ⇌ ADP + 1,2-diacylglycerol 3-diphosphate (1-18:0, 2-18:1) in the Golgi membrane. PA kinase (1-18:0, 2-18:1), Golgi membrane, no gene assigned.
- phosphatidate (1-18:0, 2-18:1) [endoplasmic reticulum membrane] ⇌ phosphatidate (1-18:0, 2-18:1) [vacuolar membrane]. phosphatidate (1-18:0, 2-18:1) transport, ER membrane-vacuolar membrane, no gene assigned.
- phosphatidate (1-18:0, 2-18:1) + ATP ⇌ ADP + 1,2-diacylglycerol 3-diphosphate (1-18:0, 2-18:1) in the vacuolar membrane. PA kinase (1-18:0, 2-18:1), vacuolar membrane, no gene assigned.
- phosphatidate (1-18:0, 2-18:1) [cell envelope] ⇌ phosphatidate (1-18:0, 2-18:1) [endoplasmic reticulum membrane]. phosphatidate (1-18:0, 2-18:1) transport, cell envelope-ER membrane, no gene assigned.
- phosphatidate (1-18:0, 2-18:1) [endoplasmic reticulum membrane] → 0.702993 phosphatidate backbone [endoplasmic reticulum membrane] + 0.284483 C18:0 chain [cytoplasm] + 0.282467 C18:1 chain [cytoplasm]. phosphatidate (1-18:0, 2-18:1) [endoplasmic reticulum membrane] SLIME rxn, no gene assigned. NOTES: pseudo-reaction part of the SLIMEr formalism (PR #112); units in mg/gDWh
- phosphatidate (1-18:1, 2-18:1) [lipid particle] ⇌ phosphatidate (1-18:1, 2-18:1) [endoplasmic reticulum membrane]. phosphatidate (1-18:1, 2-18:1) transport, lipid particle-ER membrane, no gene assigned.
- phosphatidate (1-18:1, 2-18:1) [endoplasmic reticulum membrane] ⇌ phosphatidate (1-18:1, 2-18:1) [Golgi membrane]. phosphatidate (1-18:1, 2-18:1) transport, ER membrane-Golgi membrane, no gene assigned.
- phosphatidate (1-18:1, 2-18:1) + ATP ⇌ ADP + 1,2-diacylglycerol 3-diphosphate (1-18:1, 2-18:1) in the Golgi membrane. PA kinase (1-18:1, 2-18:1), Golgi membrane, no gene assigned.
- phosphatidate (1-18:1, 2-18:1) [endoplasmic reticulum membrane] ⇌ phosphatidate (1-18:1, 2-18:1) [vacuolar membrane]. phosphatidate (1-18:1, 2-18:1) transport, ER membrane-vacuolar membrane, no gene assigned.
- phosphatidate (1-18:1, 2-18:1) + ATP ⇌ ADP + 1,2-diacylglycerol 3-diphosphate (1-18:1, 2-18:1) in the vacuolar membrane. PA kinase (1-18:1, 2-18:1), vacuolar membrane, no gene assigned.
- phosphatidate (1-18:1, 2-18:1) [cell envelope] ⇌ phosphatidate (1-18:1, 2-18:1) [endoplasmic reticulum membrane]. phosphatidate (1-18:1, 2-18:1) transport, cell envelope-ER membrane, no gene assigned.
- phosphatidate (1-18:1, 2-18:1) [endoplasmic reticulum membrane] → 0.700978 phosphatidate backbone [endoplasmic reticulum membrane] + 0.564934 C18:1 chain [cytoplasm]. phosphatidate (1-18:1, 2-18:1) [endoplasmic reticulum membrane] SLIME rxn, no gene assigned. NOTES: pseudo-reaction part of the SLIMEr formalism (PR #112); units in mg/gDWh
- phosphatidyl-L-serine (1-16:0, 2-16:1) [endoplasmic reticulum membrane] ⇌ phosphatidyl-L-serine (1-16:0, 2-16:1) [mitochondrial membrane]. phosphatidyl-L-serine (1-16:0, 2-16:1) transport, ER membrane-mitochondrial membrane, no gene assigned.
- phosphatidyl-L-serine (1-16:1, 2-16:1) [endoplasmic reticulum membrane] ⇌ phosphatidyl-L-serine (1-16:1, 2-16:1) [mitochondrial membrane]. phosphatidyl-L-serine (1-16:1, 2-16:1) transport, ER membrane-mitochondrial membrane, no gene assigned.
- phosphatidyl-L-serine (1-18:0, 2-16:1) [endoplasmic reticulum membrane] ⇌ phosphatidyl-L-serine (1-18:0, 2-16:1) [mitochondrial membrane]. phosphatidyl-L-serine (1-18:0, 2-16:1) transport, ER membrane-mitochondrial membrane, no gene assigned.
- phosphatidyl-L-serine (1-18:1, 2-16:1) [endoplasmic reticulum membrane] ⇌ phosphatidyl-L-serine (1-18:1, 2-16:1) [mitochondrial membrane]. phosphatidyl-L-serine (1-18:1, 2-16:1) transport, ER membrane-mitochondrial membrane, no gene assigned.
- phosphatidyl-L-serine (1-16:0, 2-18:1) [endoplasmic reticulum membrane] ⇌ phosphatidyl-L-serine (1-16:0, 2-18:1) [mitochondrial membrane]. phosphatidyl-L-serine (1-16:0, 2-18:1) transport, ER membrane-mitochondrial membrane, no gene assigned.
- phosphatidyl-L-serine (1-16:1, 2-18:1) [endoplasmic reticulum membrane] ⇌ phosphatidyl-L-serine (1-16:1, 2-18:1) [mitochondrial membrane]. phosphatidyl-L-serine (1-16:1, 2-18:1) transport, ER membrane-mitochondrial membrane, no gene assigned.
- phosphatidyl-L-serine (1-18:0, 2-18:1) [endoplasmic reticulum membrane] ⇌ phosphatidyl-L-serine (1-18:0, 2-18:1) [mitochondrial membrane]. phosphatidyl-L-serine (1-18:0, 2-18:1) transport, ER membrane-mitochondrial membrane, no gene assigned.
- phosphatidyl-L-serine (1-18:1, 2-18:1) [endoplasmic reticulum membrane] ⇌ phosphatidyl-L-serine (1-18:1, 2-18:1) [mitochondrial membrane]. phosphatidyl-L-serine (1-18:1, 2-18:1) transport, ER membrane-mitochondrial membrane, no gene assigned.
- phosphatidylethanolamine (1-16:0, 2-16:1) [mitochondrial membrane] ⇌ phosphatidylethanolamine (1-16:0, 2-16:1) [endoplasmic reticulum membrane]. phosphatidylethanolamine (1-16:0, 2-16:1) transport, mitochondrial membrane-ER membrane, no gene assigned.
- phosphatidylethanolamine (1-16:0, 2-16:1) [endoplasmic reticulum membrane] → 0.689954 phosphatidylethanolamine backbone [endoplasmic reticulum membrane] + 0.256429 C16:0 chain [cytoplasm] + 0.254413 C16:1 chain [cytoplasm]. phosphatidylethanolamine (1-16:0, 2-16:1) [endoplasmic reticulum membrane] SLIME rxn, no gene assigned. NOTES: pseudo-reaction part of the SLIMEr formalism (PR #112); units in mg/gDWh
- phosphatidylethanolamine backbone [endoplasmic reticulum membrane] ⇌ phosphatidylethanolamine backbone [cytoplasm]. phosphatidylethanolamine transport, ER membrane-cytoplasm, no gene assigned. NOTES: pseudo-reaction part of the SLIMEr formalism (PR #112); units in mg/gDWh
- phosphatidylethanolamine (1-16:0, 2-16:1) [endoplasmic reticulum membrane] ⇌ phosphatidylethanolamine (1-16:0, 2-16:1) [lipid particle]. phosphatidylethanolamine (1-16:0, 2-16:1) transport, ER membrane-lipid particle, no gene assigned.
- phosphatidylethanolamine (1-16:0, 2-16:1) [Golgi membrane] ⇌ phosphatidylethanolamine (1-16:0, 2-16:1) [endoplasmic reticulum membrane]. phosphatidylethanolamine (1-16:0, 2-16:1) transport, Golgi membrane-ER membrane, encoded by YDR093W [Seq_1981] or YDR093W [Seq_2881] or YDR093W [Seq_4900].
- phosphatidylethanolamine (1-16:0, 2-16:1) [vacuolar membrane] ⇌ phosphatidylethanolamine (1-16:0, 2-16:1) [endoplasmic reticulum membrane]. phosphatidylethanolamine (1-16:0, 2-16:1) transport, vacuolar membrane-ER membrane, no gene assigned.
- phosphatidylethanolamine (1-16:0, 2-16:1) [endoplasmic reticulum membrane] ⇌ phosphatidylethanolamine (1-16:0, 2-16:1) [cell envelope]. phosphatidylethanolamine (1-16:0, 2-16:1) transport, ER membrane-cell envelope, encoded by YDR093W [Seq_1981] or YDR093W [Seq_2881] or YDR093W [Seq_4900].
- phosphatidylethanolamine (1-16:1, 2-16:1) [mitochondrial membrane] ⇌ phosphatidylethanolamine (1-16:1, 2-16:1) [endoplasmic reticulum membrane]. phosphatidylethanolamine (1-16:1, 2-16:1) transport, mitochondrial membrane-ER membrane, no gene assigned.
- phosphatidylethanolamine (1-16:1, 2-16:1) [endoplasmic reticulum membrane] → 0.687939 phosphatidylethanolamine backbone [endoplasmic reticulum membrane] + 0.508826 C16:1 chain [cytoplasm]. phosphatidylethanolamine (1-16:1, 2-16:1) [endoplasmic reticulum membrane] SLIME rxn, no gene assigned. NOTES: pseudo-reaction part of the SLIMEr formalism (PR #112); units in mg/gDWh
- phosphatidylethanolamine (1-16:1, 2-16:1) [endoplasmic reticulum membrane] ⇌ phosphatidylethanolamine (1-16:1, 2-16:1) [lipid particle]. phosphatidylethanolamine (1-16:1, 2-16:1) transport, ER membrane-lipid particle, no gene assigned.
- phosphatidylethanolamine (1-16:1, 2-16:1) [Golgi membrane] ⇌ phosphatidylethanolamine (1-16:1, 2-16:1) [endoplasmic reticulum membrane]. phosphatidylethanolamine (1-16:1, 2-16:1) transport, Golgi membrane-ER membrane, encoded by YDR093W [Seq_1981] or YDR093W [Seq_2881] or YDR093W [Seq_4900].
- phosphatidylethanolamine (1-16:1, 2-16:1) [vacuolar membrane] ⇌ phosphatidylethanolamine (1-16:1, 2-16:1) [endoplasmic reticulum membrane]. phosphatidylethanolamine (1-16:1, 2-16:1) transport, vacuolar membrane-ER membrane, no gene assigned.
- phosphatidylethanolamine (1-16:1, 2-16:1) [endoplasmic reticulum membrane] ⇌ phosphatidylethanolamine (1-16:1, 2-16:1) [cell envelope]. phosphatidylethanolamine (1-16:1, 2-16:1) transport, ER membrane-cell envelope, encoded by YDR093W [Seq_1981] or YDR093W [Seq_2881] or YDR093W [Seq_4900].
- phosphatidylethanolamine (1-18:0, 2-16:1) [mitochondrial membrane] ⇌ phosphatidylethanolamine (1-18:0, 2-16:1) [endoplasmic reticulum membrane]. phosphatidylethanolamine (1-18:0, 2-16:1) transport, mitochondrial membrane-ER membrane, no gene assigned.
- phosphatidylethanolamine (1-18:0, 2-16:1) [endoplasmic reticulum membrane] → 0.718008 phosphatidylethanolamine backbone [endoplasmic reticulum membrane] + 0.254413 C16:1 chain [cytoplasm] + 0.284483 C18:0 chain [cytoplasm]. phosphatidylethanolamine (1-18:0, 2-16:1) [endoplasmic reticulum membrane] SLIME rxn, no gene assigned. NOTES: pseudo-reaction part of the SLIMEr formalism (PR #112); units in mg/gDWh
- phosphatidylethanolamine (1-18:0, 2-16:1) [endoplasmic reticulum membrane] ⇌ phosphatidylethanolamine (1-18:0, 2-16:1) [lipid particle]. phosphatidylethanolamine (1-18:0, 2-16:1) transport, ER membrane-lipid particle, no gene assigned.
- phosphatidylethanolamine (1-18:0, 2-16:1) [Golgi membrane] ⇌ phosphatidylethanolamine (1-18:0, 2-16:1) [endoplasmic reticulum membrane]. phosphatidylethanolamine (1-18:0, 2-16:1) transport, Golgi membrane-ER membrane, encoded by YDR093W [Seq_1981] or YDR093W [Seq_2881] or YDR093W [Seq_4900].
- phosphatidylethanolamine (1-18:0, 2-16:1) [vacuolar membrane] ⇌ phosphatidylethanolamine (1-18:0, 2-16:1) [endoplasmic reticulum membrane]. phosphatidylethanolamine (1-18:0, 2-16:1) transport, vacuolar membrane-ER membrane, no gene assigned.
- phosphatidylethanolamine (1-18:0, 2-16:1) [endoplasmic reticulum membrane] ⇌ phosphatidylethanolamine (1-18:0, 2-16:1) [cell envelope]. phosphatidylethanolamine (1-18:0, 2-16:1) transport, ER membrane-cell envelope, encoded by YDR093W [Seq_1981] or YDR093W [Seq_2881] or YDR093W [Seq_4900].
- phosphatidylethanolamine (1-18:1, 2-16:1) [mitochondrial membrane] ⇌ phosphatidylethanolamine (1-18:1, 2-16:1) [endoplasmic reticulum membrane]. phosphatidylethanolamine (1-18:1, 2-16:1) transport, mitochondrial membrane-ER membrane, no gene assigned.
- phosphatidylethanolamine (1-18:1, 2-16:1) [endoplasmic reticulum membrane] → 0.715992 phosphatidylethanolamine backbone [endoplasmic reticulum membrane] + 0.254413 C16:1 chain [cytoplasm] + 0.282467 C18:1 chain [cytoplasm]. phosphatidylethanolamine (1-18:1, 2-16:1) [endoplasmic reticulum membrane] SLIME rxn, no gene assigned. NOTES: pseudo-reaction part of the SLIMEr formalism (PR #112); units in mg/gDWh
- phosphatidylethanolamine (1-18:1, 2-16:1) [endoplasmic reticulum membrane] ⇌ phosphatidylethanolamine (1-18:1, 2-16:1) [lipid particle]. phosphatidylethanolamine (1-18:1, 2-16:1) transport, ER membrane-lipid particle, no gene assigned.
- phosphatidylethanolamine (1-18:1, 2-16:1) [Golgi membrane] ⇌ phosphatidylethanolamine (1-18:1, 2-16:1) [endoplasmic reticulum membrane]. phosphatidylethanolamine (1-18:1, 2-16:1) transport, Golgi membrane-ER membrane, encoded by YDR093W [Seq_1981] or YDR093W [Seq_2881] or YDR093W [Seq_4900].
- phosphatidylethanolamine (1-18:1, 2-16:1) [vacuolar membrane] ⇌ phosphatidylethanolamine (1-18:1, 2-16:1) [endoplasmic reticulum membrane]. phosphatidylethanolamine (1-18:1, 2-16:1) transport, vacuolar membrane-ER membrane, no gene assigned.
- phosphatidylethanolamine (1-18:1, 2-16:1) [endoplasmic reticulum membrane] ⇌ phosphatidylethanolamine (1-18:1, 2-16:1) [cell envelope]. phosphatidylethanolamine (1-18:1, 2-16:1) transport, ER membrane-cell envelope, encoded by YDR093W [Seq_1981] or YDR093W [Seq_2881] or YDR093W [Seq_4900].
- phosphatidylethanolamine (1-16:0, 2-18:1) [mitochondrial membrane] ⇌ phosphatidylethanolamine (1-16:0, 2-18:1) [endoplasmic reticulum membrane]. phosphatidylethanolamine (1-16:0, 2-18:1) transport, mitochondrial membrane-ER membrane, no gene assigned.
- phosphatidylethanolamine (1-16:0, 2-18:1) [endoplasmic reticulum membrane] → 0.718008 phosphatidylethanolamine backbone [endoplasmic reticulum membrane] + 0.256429 C16:0 chain [cytoplasm] + 0.282467 C18:1 chain [cytoplasm]. phosphatidylethanolamine (1-16:0, 2-18:1) [endoplasmic reticulum membrane] SLIME rxn, no gene assigned. NOTES: pseudo-reaction part of the SLIMEr formalism (PR #112); units in mg/gDWh
- phosphatidylethanolamine (1-16:0, 2-18:1) [endoplasmic reticulum membrane] ⇌ phosphatidylethanolamine (1-16:0, 2-18:1) [lipid particle]. phosphatidylethanolamine (1-16:0, 2-18:1) transport, ER membrane-lipid particle, no gene assigned.
- phosphatidylethanolamine (1-16:0, 2-18:1) [Golgi membrane] ⇌ phosphatidylethanolamine (1-16:0, 2-18:1) [endoplasmic reticulum membrane]. phosphatidylethanolamine (1-16:0, 2-18:1) transport, Golgi membrane-ER membrane, encoded by YDR093W [Seq_1981] or YDR093W [Seq_2881] or YDR093W [Seq_4900].
- phosphatidylethanolamine (1-16:0, 2-18:1) [vacuolar membrane] ⇌ phosphatidylethanolamine (1-16:0, 2-18:1) [endoplasmic reticulum membrane]. phosphatidylethanolamine (1-16:0, 2-18:1) transport, vacuolar membrane-ER membrane, no gene assigned.
- phosphatidylethanolamine (1-16:0, 2-18:1) [endoplasmic reticulum membrane] ⇌ phosphatidylethanolamine (1-16:0, 2-18:1) [cell envelope]. phosphatidylethanolamine (1-16:0, 2-18:1) transport, ER membrane-cell envelope, encoded by YDR093W [Seq_1981] or YDR093W [Seq_2881] or YDR093W [Seq_4900].
- phosphatidylethanolamine (1-16:1, 2-18:1) [mitochondrial membrane] ⇌ phosphatidylethanolamine (1-16:1, 2-18:1) [endoplasmic reticulum membrane]. phosphatidylethanolamine (1-16:1, 2-18:1) transport, mitochondrial membrane-ER membrane, no gene assigned.
- phosphatidylethanolamine (1-16:1, 2-18:1) [endoplasmic reticulum membrane] → 0.715992 phosphatidylethanolamine backbone [endoplasmic reticulum membrane] + 0.254413 C16:1 chain [cytoplasm] + 0.282467 C18:1 chain [cytoplasm]. phosphatidylethanolamine (1-16:1, 2-18:1) [endoplasmic reticulum membrane] SLIME rxn, no gene assigned. NOTES: pseudo-reaction part of the SLIMEr formalism (PR #112); units in mg/gDWh
- phosphatidylethanolamine (1-16:1, 2-18:1) [endoplasmic reticulum membrane] ⇌ phosphatidylethanolamine (1-16:1, 2-18:1) [lipid particle]. phosphatidylethanolamine (1-16:1, 2-18:1) transport, ER membrane-lipid particle, no gene assigned.
- phosphatidylethanolamine (1-16:1, 2-18:1) [Golgi membrane] ⇌ phosphatidylethanolamine (1-16:1, 2-18:1) [endoplasmic reticulum membrane]. phosphatidylethanolamine (1-16:1, 2-18:1) transport, Golgi membrane-ER membrane, encoded by YDR093W [Seq_1981] or YDR093W [Seq_2881] or YDR093W [Seq_4900].
- phosphatidylethanolamine (1-16:1, 2-18:1) [vacuolar membrane] ⇌ phosphatidylethanolamine (1-16:1, 2-18:1) [endoplasmic reticulum membrane]. phosphatidylethanolamine (1-16:1, 2-18:1) transport, vacuolar membrane-ER membrane, no gene assigned.
- phosphatidylethanolamine (1-16:1, 2-18:1) [endoplasmic reticulum membrane] ⇌ phosphatidylethanolamine (1-16:1, 2-18:1) [cell envelope]. phosphatidylethanolamine (1-16:1, 2-18:1) transport, ER membrane-cell envelope, encoded by YDR093W [Seq_1981] or YDR093W [Seq_2881] or YDR093W [Seq_4900].
- phosphatidylethanolamine (1-18:0, 2-18:1) [mitochondrial membrane] ⇌ phosphatidylethanolamine (1-18:0, 2-18:1) [endoplasmic reticulum membrane]. phosphatidylethanolamine (1-18:0, 2-18:1) transport, mitochondrial membrane-ER membrane, no gene assigned.
- phosphatidylethanolamine (1-18:0, 2-18:1) [endoplasmic reticulum membrane] → 0.746062 phosphatidylethanolamine backbone [endoplasmic reticulum membrane] + 0.284483 C18:0 chain [cytoplasm] + 0.282467 C18:1 chain [cytoplasm]. phosphatidylethanolamine (1-18:0, 2-18:1) [endoplasmic reticulum membrane] SLIME rxn, no gene assigned. NOTES: pseudo-reaction part of the SLIMEr formalism (PR #112); units in mg/gDWh
- phosphatidylethanolamine (1-18:0, 2-18:1) [endoplasmic reticulum membrane] ⇌ phosphatidylethanolamine (1-18:0, 2-18:1) [lipid particle]. phosphatidylethanolamine (1-18:0, 2-18:1) transport, ER membrane-lipid particle, no gene assigned.
- phosphatidylethanolamine (1-18:0, 2-18:1) [Golgi membrane] ⇌ phosphatidylethanolamine (1-18:0, 2-18:1) [endoplasmic reticulum membrane]. phosphatidylethanolamine (1-18:0, 2-18:1) transport, Golgi membrane-ER membrane, encoded by YDR093W [Seq_1981] or YDR093W [Seq_2881] or YDR093W [Seq_4900].
- phosphatidylethanolamine (1-18:0, 2-18:1) [vacuolar membrane] ⇌ phosphatidylethanolamine (1-18:0, 2-18:1) [endoplasmic reticulum membrane]. phosphatidylethanolamine (1-18:0, 2-18:1) transport, vacuolar membrane-ER membrane, no gene assigned.
- phosphatidylethanolamine (1-18:0, 2-18:1) [endoplasmic reticulum membrane] ⇌ phosphatidylethanolamine (1-18:0, 2-18:1) [cell envelope]. phosphatidylethanolamine (1-18:0, 2-18:1) transport, ER membrane-cell envelope, encoded by YDR093W [Seq_1981] or YDR093W [Seq_2881] or YDR093W [Seq_4900].
- phosphatidylethanolamine (1-18:1, 2-18:1) [mitochondrial membrane] ⇌ phosphatidylethanolamine (1-18:1, 2-18:1) [endoplasmic reticulum membrane]. phosphatidylethanolamine (1-18:1, 2-18:1) transport, mitochondrial membrane-ER membrane, no gene assigned.
- phosphatidylethanolamine (1-18:1, 2-18:1) [endoplasmic reticulum membrane] → 0.744046 phosphatidylethanolamine backbone [endoplasmic reticulum membrane] + 0.564934 C18:1 chain [cytoplasm]. phosphatidylethanolamine (1-18:1, 2-18:1) [endoplasmic reticulum membrane] SLIME rxn, no gene assigned. NOTES: pseudo-reaction part of the SLIMEr formalism (PR #112); units in mg/gDWh
- phosphatidylethanolamine (1-18:1, 2-18:1) [endoplasmic reticulum membrane] ⇌ phosphatidylethanolamine (1-18:1, 2-18:1) [lipid particle]. phosphatidylethanolamine (1-18:1, 2-18:1) transport, ER membrane-lipid particle, no gene assigned.
- phosphatidylethanolamine (1-18:1, 2-18:1) [Golgi membrane] ⇌ phosphatidylethanolamine (1-18:1, 2-18:1) [endoplasmic reticulum membrane]. phosphatidylethanolamine (1-18:1, 2-18:1) transport, Golgi membrane-ER membrane, encoded by YDR093W [Seq_1981] or YDR093W [Seq_2881] or YDR093W [Seq_4900].
- phosphatidylethanolamine (1-18:1, 2-18:1) [vacuolar membrane] ⇌ phosphatidylethanolamine (1-18:1, 2-18:1) [endoplasmic reticulum membrane]. phosphatidylethanolamine (1-18:1, 2-18:1) transport, vacuolar membrane-ER membrane, no gene assigned.
- phosphatidylethanolamine (1-18:1, 2-18:1) [endoplasmic reticulum membrane] ⇌ phosphatidylethanolamine (1-18:1, 2-18:1) [cell envelope]. phosphatidylethanolamine (1-18:1, 2-18:1) transport, ER membrane-cell envelope, encoded by YDR093W [Seq_1981] or YDR093W [Seq_2881] or YDR093W [Seq_4900].
- phosphatidyl-L-serine (1-16:0, 2-16:1) [endoplasmic reticulum membrane] ⇌ phosphatidyl-L-serine (1-16:0, 2-16:1) [Golgi membrane]. phosphatidyl-L-serine (1-16:0, 2-16:1) transport, ER membrane-Golgi membrane, encoded by YIL048W [Seq_3710] or YMR162C [Seq_1269].
- phosphatidyl-L-serine (1-16:1, 2-16:1) [endoplasmic reticulum membrane] ⇌ phosphatidyl-L-serine (1-16:1, 2-16:1) [Golgi membrane]. phosphatidyl-L-serine (1-16:1, 2-16:1) transport, ER membrane-Golgi membrane, encoded by YIL048W [Seq_3710] or YMR162C [Seq_1269].
- phosphatidyl-L-serine (1-18:0, 2-16:1) [endoplasmic reticulum membrane] ⇌ phosphatidyl-L-serine (1-18:0, 2-16:1) [Golgi membrane]. phosphatidyl-L-serine (1-18:0, 2-16:1) transport, ER membrane-Golgi membrane, encoded by YIL048W [Seq_3710] or YMR162C [Seq_1269].
- phosphatidyl-L-serine (1-18:1, 2-16:1) [endoplasmic reticulum membrane] ⇌ phosphatidyl-L-serine (1-18:1, 2-16:1) [Golgi membrane]. phosphatidyl-L-serine (1-18:1, 2-16:1) transport, ER membrane-Golgi membrane, encoded by YIL048W [Seq_3710] or YMR162C [Seq_1269].
- phosphatidyl-L-serine (1-16:0, 2-18:1) [endoplasmic reticulum membrane] ⇌ phosphatidyl-L-serine (1-16:0, 2-18:1) [Golgi membrane]. phosphatidyl-L-serine (1-16:0, 2-18:1) transport, ER membrane-Golgi membrane, encoded by YIL048W [Seq_3710] or YMR162C [Seq_1269].
- phosphatidyl-L-serine (1-16:1, 2-18:1) [endoplasmic reticulum membrane] ⇌ phosphatidyl-L-serine (1-16:1, 2-18:1) [Golgi membrane]. phosphatidyl-L-serine (1-16:1, 2-18:1) transport, ER membrane-Golgi membrane, encoded by YIL048W [Seq_3710] or YMR162C [Seq_1269].
- phosphatidyl-L-serine (1-18:0, 2-18:1) [endoplasmic reticulum membrane] ⇌ phosphatidyl-L-serine (1-18:0, 2-18:1) [Golgi membrane]. phosphatidyl-L-serine (1-18:0, 2-18:1) transport, ER membrane-Golgi membrane, encoded by YIL048W [Seq_3710] or YMR162C [Seq_1269].
- phosphatidyl-L-serine (1-18:1, 2-18:1) [endoplasmic reticulum membrane] ⇌ phosphatidyl-L-serine (1-18:1, 2-18:1) [Golgi membrane]. phosphatidyl-L-serine (1-18:1, 2-18:1) transport, ER membrane-Golgi membrane, encoded by YIL048W [Seq_3710] or YMR162C [Seq_1269].
- phosphatidyl-L-serine (1-16:0, 2-16:1) [endoplasmic reticulum membrane] ⇌ phosphatidyl-L-serine (1-16:0, 2-16:1) [vacuolar membrane]. phosphatidyl-L-serine (1-16:0, 2-16:1) transport, ER membrane-vacuolar membrane, no gene assigned.
- phosphatidyl-L-serine (1-16:1, 2-16:1) [endoplasmic reticulum membrane] ⇌ phosphatidyl-L-serine (1-16:1, 2-16:1) [vacuolar membrane]. phosphatidyl-L-serine (1-16:1, 2-16:1) transport, ER membrane-vacuolar membrane, no gene assigned.
- phosphatidyl-L-serine (1-18:0, 2-16:1) [endoplasmic reticulum membrane] ⇌ phosphatidyl-L-serine (1-18:0, 2-16:1) [vacuolar membrane]. phosphatidyl-L-serine (1-18:0, 2-16:1) transport, ER membrane-vacuolar membrane, no gene assigned.
- phosphatidyl-L-serine (1-18:1, 2-16:1) [endoplasmic reticulum membrane] ⇌ phosphatidyl-L-serine (1-18:1, 2-16:1) [vacuolar membrane]. phosphatidyl-L-serine (1-18:1, 2-16:1) transport, ER membrane-vacuolar membrane, no gene assigned.
- phosphatidyl-L-serine (1-16:0, 2-18:1) [endoplasmic reticulum membrane] ⇌ phosphatidyl-L-serine (1-16:0, 2-18:1) [vacuolar membrane]. phosphatidyl-L-serine (1-16:0, 2-18:1) transport, ER membrane-vacuolar membrane, no gene assigned.
- phosphatidyl-L-serine (1-16:1, 2-18:1) [endoplasmic reticulum membrane] ⇌ phosphatidyl-L-serine (1-16:1, 2-18:1) [vacuolar membrane]. phosphatidyl-L-serine (1-16:1, 2-18:1) transport, ER membrane-vacuolar membrane, no gene assigned.
- phosphatidyl-L-serine (1-18:0, 2-18:1) [endoplasmic reticulum membrane] ⇌ phosphatidyl-L-serine (1-18:0, 2-18:1) [vacuolar membrane]. phosphatidyl-L-serine (1-18:0, 2-18:1) transport, ER membrane-vacuolar membrane, no gene assigned.
- phosphatidyl-L-serine (1-18:1, 2-18:1) [endoplasmic reticulum membrane] ⇌ phosphatidyl-L-serine (1-18:1, 2-18:1) [vacuolar membrane]. phosphatidyl-L-serine (1-18:1, 2-18:1) transport, ER membrane-vacuolar membrane, no gene assigned.
- phosphatidylcholine (1-16:0, 2-16:1) [endoplasmic reticulum membrane] ⇌ phosphatidylcholine (1-16:0, 2-16:1) [cell envelope]. phosphatidylcholine (1-16:0, 2-16:1) transport, ER membrane-cell envelope, no gene assigned.
- phosphatidylcholine (1-16:1, 2-16:1) [endoplasmic reticulum membrane] ⇌ phosphatidylcholine (1-16:1, 2-16:1) [cell envelope]. phosphatidylcholine (1-16:1, 2-16:1) transport, ER membrane-cell envelope, no gene assigned.
- phosphatidylcholine (1-18:0, 2-16:1) [endoplasmic reticulum membrane] ⇌ phosphatidylcholine (1-18:0, 2-16:1) [cell envelope]. phosphatidylcholine (1-18:0, 2-16:1) transport, ER membrane-cell envelope, no gene assigned.
- phosphatidylcholine (1-18:1, 2-16:1) [endoplasmic reticulum membrane] ⇌ phosphatidylcholine (1-18:1, 2-16:1) [cell envelope]. phosphatidylcholine (1-18:1, 2-16:1) transport, ER membrane-cell envelope, no gene assigned.
- phosphatidylcholine (1-16:0, 2-18:1) [endoplasmic reticulum membrane] ⇌ phosphatidylcholine (1-16:0, 2-18:1) [cell envelope]. phosphatidylcholine (1-16:0, 2-18:1) transport, ER membrane-cell envelope, no gene assigned.
- phosphatidylcholine (1-16:1, 2-18:1) [endoplasmic reticulum membrane] ⇌ phosphatidylcholine (1-16:1, 2-18:1) [cell envelope]. phosphatidylcholine (1-16:1, 2-18:1) transport, ER membrane-cell envelope, no gene assigned.
- phosphatidylcholine (1-18:0, 2-18:1) [endoplasmic reticulum membrane] ⇌ phosphatidylcholine (1-18:0, 2-18:1) [cell envelope]. phosphatidylcholine (1-18:0, 2-18:1) transport, ER membrane-cell envelope, no gene assigned.
- phosphatidylcholine (1-18:1, 2-18:1) [endoplasmic reticulum membrane] ⇌ phosphatidylcholine (1-18:1, 2-18:1) [cell envelope]. phosphatidylcholine (1-18:1, 2-18:1) transport, ER membrane-cell envelope, no gene assigned.
- phosphatidyl-L-serine (1-16:0, 2-16:1) [endoplasmic reticulum membrane] ⇌ phosphatidyl-L-serine (1-16:0, 2-16:1) [cell envelope]. phosphatidyl-L-serine (1-16:0, 2-16:1) transport, ER membrane-cell envelope, encoded by YIL048W [Seq_3710].
- phosphatidyl-L-serine (1-16:1, 2-16:1) [endoplasmic reticulum membrane] ⇌ phosphatidyl-L-serine (1-16:1, 2-16:1) [cell envelope]. phosphatidyl-L-serine (1-16:1, 2-16:1) transport, ER membrane-cell envelope, encoded by YIL048W [Seq_3710].
- phosphatidyl-L-serine (1-18:0, 2-16:1) [endoplasmic reticulum membrane] ⇌ phosphatidyl-L-serine (1-18:0, 2-16:1) [cell envelope]. phosphatidyl-L-serine (1-18:0, 2-16:1) transport, ER membrane-cell envelope, encoded by YIL048W [Seq_3710].
- phosphatidyl-L-serine (1-18:1, 2-16:1) [endoplasmic reticulum membrane] ⇌ phosphatidyl-L-serine (1-18:1, 2-16:1) [cell envelope]. phosphatidyl-L-serine (1-18:1, 2-16:1) transport, ER membrane-cell envelope, encoded by YIL048W [Seq_3710].
- phosphatidyl-L-serine (1-16:0, 2-18:1) [endoplasmic reticulum membrane] ⇌ phosphatidyl-L-serine (1-16:0, 2-18:1) [cell envelope]. phosphatidyl-L-serine (1-16:0, 2-18:1) transport, ER membrane-cell envelope, encoded by YIL048W [Seq_3710].
- phosphatidyl-L-serine (1-16:1, 2-18:1) [endoplasmic reticulum membrane] ⇌ phosphatidyl-L-serine (1-16:1, 2-18:1) [cell envelope]. phosphatidyl-L-serine (1-16:1, 2-18:1) transport, ER membrane-cell envelope, encoded by YIL048W [Seq_3710].
- phosphatidyl-L-serine (1-18:0, 2-18:1) [endoplasmic reticulum membrane] ⇌ phosphatidyl-L-serine (1-18:0, 2-18:1) [cell envelope]. phosphatidyl-L-serine (1-18:0, 2-18:1) transport, ER membrane-cell envelope, encoded by YIL048W [Seq_3710].
- phosphatidyl-L-serine (1-18:1, 2-18:1) [endoplasmic reticulum membrane] ⇌ phosphatidyl-L-serine (1-18:1, 2-18:1) [cell envelope]. phosphatidyl-L-serine (1-18:1, 2-18:1) transport, ER membrane-cell envelope, encoded by YIL048W [Seq_3710].
- lignoceric acid [cell envelope] ⇌ lignoceric acid [endoplasmic reticulum membrane]. lignoceric acid transport, cell envelope-ER membrane, no gene assigned.
- lignoceric acid [endoplasmic reticulum membrane] ⇌ lignoceric acid [lipid particle]. lignoceric acid transport, ER membrane-lipid particle, no gene assigned.
- CoA + ATP + lignoceric acid ⇌ diphosphate + AMP + tetracosanoyl-CoA in the lipid particle. fatty-acid--CoA ligase (lignoceric acid), lipid particle, encoded by YBR041W [Seq_1485]. PMID 22345606.
- lignoceric acid [endoplasmic reticulum membrane] ⇌ lignoceric acid [endoplasmic reticulum]. lignoceric acid transport, ER membrane-ER, no gene assigned.
- cerotic acid [cell envelope] ⇌ cerotic acid [endoplasmic reticulum membrane]. cerotic acid transport, cell envelope-ER membrane, no gene assigned.
- cerotic acid [endoplasmic reticulum membrane] ⇌ cerotic acid [lipid particle]. cerotic acid transport, ER membrane-lipid particle, no gene assigned.
- CoA + ATP + cerotic acid ⇌ diphosphate + AMP + hexacosanoyl-CoA in the lipid particle. fatty-acid--CoA ligase (cerotic acid), lipid particle, encoded by YBR041W [Seq_1485]. PMID 22345606.
- cerotic acid [endoplasmic reticulum membrane] ⇌ cerotic acid [endoplasmic reticulum]. cerotic acid transport, ER membrane-ER, no gene assigned.
- 1-phosphatidyl-1D-myo-inositol 4-phosphate (1-16:0, 2-16:1) [cell envelope] ⇌ 1-phosphatidyl-1D-myo-inositol 4-phosphate (1-16:0, 2-16:1) [endoplasmic reticulum membrane]. 1-phosphatidyl-1D-myo-inositol 4-phosphate (1-16:0, 2-16:1) transport, cell envelope-ER membrane, no gene assigned.
- 1-phosphatidyl-1D-myo-inositol 4-phosphate (1-16:1, 2-16:1) [cell envelope] ⇌ 1-phosphatidyl-1D-myo-inositol 4-phosphate (1-16:1, 2-16:1) [endoplasmic reticulum membrane]. 1-phosphatidyl-1D-myo-inositol 4-phosphate (1-16:1, 2-16:1) transport, cell envelope-ER membrane, no gene assigned.
- 1-phosphatidyl-1D-myo-inositol 4-phosphate (1-18:0, 2-16:1) [cell envelope] ⇌ 1-phosphatidyl-1D-myo-inositol 4-phosphate (1-18:0, 2-16:1) [endoplasmic reticulum membrane]. 1-phosphatidyl-1D-myo-inositol 4-phosphate (1-18:0, 2-16:1) transport, cell envelope-ER membrane, no gene assigned.
- 1-phosphatidyl-1D-myo-inositol 4-phosphate (1-18:1, 2-16:1) [cell envelope] ⇌ 1-phosphatidyl-1D-myo-inositol 4-phosphate (1-18:1, 2-16:1) [endoplasmic reticulum membrane]. 1-phosphatidyl-1D-myo-inositol 4-phosphate (1-18:1, 2-16:1) transport, cell envelope-ER membrane, no gene assigned.
- 1-phosphatidyl-1D-myo-inositol 4-phosphate (1-16:0, 2-18:1) [cell envelope] ⇌ 1-phosphatidyl-1D-myo-inositol 4-phosphate (1-16:0, 2-18:1) [endoplasmic reticulum membrane]. 1-phosphatidyl-1D-myo-inositol 4-phosphate (1-16:0, 2-18:1) transport, cell envelope-ER membrane, no gene assigned.
- 1-phosphatidyl-1D-myo-inositol 4-phosphate (1-16:1, 2-18:1) [cell envelope] ⇌ 1-phosphatidyl-1D-myo-inositol 4-phosphate (1-16:1, 2-18:1) [endoplasmic reticulum membrane]. 1-phosphatidyl-1D-myo-inositol 4-phosphate (1-16:1, 2-18:1) transport, cell envelope-ER membrane, no gene assigned.
- 1-phosphatidyl-1D-myo-inositol 4-phosphate (1-18:0, 2-18:1) [cell envelope] ⇌ 1-phosphatidyl-1D-myo-inositol 4-phosphate (1-18:0, 2-18:1) [endoplasmic reticulum membrane]. 1-phosphatidyl-1D-myo-inositol 4-phosphate (1-18:0, 2-18:1) transport, cell envelope-ER membrane, no gene assigned.
- 1-phosphatidyl-1D-myo-inositol 4-phosphate (1-18:1, 2-18:1) [cell envelope] ⇌ 1-phosphatidyl-1D-myo-inositol 4-phosphate (1-18:1, 2-18:1) [endoplasmic reticulum membrane]. 1-phosphatidyl-1D-myo-inositol 4-phosphate (1-18:1, 2-18:1) transport, cell envelope-ER membrane, no gene assigned.
- 1-phosphatidyl-1D-myo-inositol 4,5-bisphosphate (1-16:0, 2-16:1) [cell envelope] ⇌ 1-phosphatidyl-1D-myo-inositol 4,5-bisphosphate (1-16:0, 2-16:1) [endoplasmic reticulum membrane]. 1-phosphatidyl-1D-myo-inositol 4,5-bisphosphate (1-16:0, 2-16:1) transport, cell envelope-ER membrane, no gene assigned.
- 1-phosphatidyl-1D-myo-inositol 4,5-bisphosphate (1-16:1, 2-16:1) [cell envelope] ⇌ 1-phosphatidyl-1D-myo-inositol 4,5-bisphosphate (1-16:1, 2-16:1) [endoplasmic reticulum membrane]. 1-phosphatidyl-1D-myo-inositol 4,5-bisphosphate (1-16:1, 2-16:1) transport, cell envelope-ER membrane, no gene assigned.
- 1-phosphatidyl-1D-myo-inositol 4,5-bisphosphate (1-18:0, 2-16:1) [cell envelope] ⇌ 1-phosphatidyl-1D-myo-inositol 4,5-bisphosphate (1-18:0, 2-16:1) [endoplasmic reticulum membrane]. 1-phosphatidyl-1D-myo-inositol 4,5-bisphosphate (1-18:0, 2-16:1) transport, cell envelope-ER membrane, no gene assigned.